Enzyme: 2-keto-3-deoxy-L-rhamnonate aldolase
EC 4.1.2.53
Class: Lyases > Carbon-carbon lyases > Aldehyde-lyases
Systematic name: 2-dehydro-3-deoxy-L-rhamnonate (S)-lactaldehyde-lyase (pyruvate-forming)
Also called: KDR aldolase; 2-dehydro-3-deoxyrhamnonate aldolase; 2-keto-3-deoxy acid sugar aldolase; YfaU; 2-dehydro-3-deoxy-L-rhamnonate (S)-lactaldehyde lyase (pyruvate-forming); 2-dehydro-3-deoxy-L-rhamnonate (R)-lactaldehyde lyase (pyruvate-forming)

[Reaction]
2-dehydro-3-deoxy-L-rhamnonate = pyruvate + (S)-lactaldehyde

[Reactions in KEGG]
2-Dehydro-3-deoxy-L-rhamnonate <=> (S)-Lactaldehyde + Pyruvate (R02261)

[Substrates]
2-dehydro-3-deoxy-L-rhamnonate

[Products]
pyruvate; (S)-lactaldehyde

[Pathways]
Fructose and mannose metabolism (map00051)
Metabolic pathways (map01100)
Microbial metabolism in diverse environments (map01120)

[Comment]
Requires Mg2+ for activity. The enzyme can also use 2-oxo-3-deoxy-L-mannonate, 2-oxo-3-deoxy-L-lyxonate and 4-hydroxy-2-ketoheptane-1,7-dioate (HKHD) as substrates [2].

[Orthologs]
2-keto-3-deoxy-L-rhamnonate aldolase (LRA4, K18339)
2-dehydro-3-deoxy-L-rhamnonate aldolase (rhmA, K12660): E. coli yfaU

[History]
EC 4.1.2.53 created 2013

[References]
Rakus JF et al. Evolution of enzymatic activities in the enolase superfamily: L-rhamnonate dehydratase. Biochemistry 47:9944-54 (2008) PMID:18754693
Rea D et al. Crystal structure and functional assignment of YfaU, a metal ion dependent class II aldolase from Escherichia coli K12. Biochemistry 47:9955-65 (2008) PMID:18754683
